UDP-N-acetyl-alpha-D-glucosamine biosynthesis in Staphylococcus saprophyticus subsp. saprophyticus (strain ATCC 15305 / DSM 20229 / NCIMB 8711 / NCTC 7292 / S-41)

Class: Nucleotide-sugar biosynthesis

Sub-pathway: N-acetyl-alpha-D-glucosamine 1-phosphate from alpha-D-glucosamine 6-phosphate (route II)
Step 2 of 2: Bifunctional protein GlmU, gene glmU (SSP2257), UniProt Q49V08, EC 2.7.7.23, 2.3.1.157
  alpha-D-glucosamine 1-phosphate + acetyl-CoA = N-acetyl-alpha-D-glucosamine 1-phosphate + CoA + H(+) [RHEA:13725]
  N-acetyl-alpha-D-glucosamine 1-phosphate + UTP + H(+) = UDP-N-acetyl-alpha-D-glucosamine + diphosphate [RHEA:13509]
  Cofactors: Mg(2+)
  Location: Cytoplasm
  Evidence for the pathway: by sequence model

Sub-pathway: UDP-N-acetyl-alpha-D-glucosamine from N-acetyl-alpha-D-glucosamine 1-phosphate
Step 1 of 1: Bifunctional protein GlmU, gene glmU (SSP2257), UniProt Q49V08, EC 2.7.7.23, 2.3.1.157
  alpha-D-glucosamine 1-phosphate + acetyl-CoA = N-acetyl-alpha-D-glucosamine 1-phosphate + CoA + H(+) [RHEA:13725]
  N-acetyl-alpha-D-glucosamine 1-phosphate + UTP + H(+) = UDP-N-acetyl-alpha-D-glucosamine + diphosphate [RHEA:13509]
  Cofactors: Mg(2+)
  Location: Cytoplasm
  Function: Catalyzes the last two sequential reactions in the de novo biosynthetic pathway for UDP-N-acetylglucosamine (UDP-GlcNAc). The C-terminal domain catalyzes the transfer of acetyl group from acetyl coenzyme A to glucosamine-1-phosphate (GlcN-1-P) to produce N-acetylglucosamine-1-phosphate (GlcNAc-1-P), which is converted into UDP-GlcNAc by the transfer of uridine 5-monophosphate (from uridine 5-triphosphate), a reaction catalyzed by the N-terminal domain.
  Evidence for the pathway: by sequence model
